Organism: Haemophilus ducreyi (strain 35000HP / ATCC 700724)

Sub-pathway: acetyl-CoA from acetate
Step 1 of 2: Acetate kinase, gene ackA (HD_1456), UniProt Q7VLI5, EC 2.7.2.1
  acetate + ATP = acetyl phosphate + ADP [RHEA:11352]
  Cofactors: Mg(2+), Mn(2+)
  Location: Cytoplasm
  Evidence for the pathway: by sequence model

Pathway: acetyl-CoA biosynthesis (metabolic intermediate biosynthesis) in Haemophilus ducreyi (strain 35000HP / ATCC 700724).
